RHO1 GDP-GTP exchange protein 2 (ROM2, UniProt P51862)

Organism: Saccharomyces cerevisiae S288C

Function
Guanine nucleotide exchange factor (GEF) for Rho1p and Rho2p; mutations are synthetically lethal with mutations in rom1, which also encodes a GEF; Rom2p localization to the bud surface is dependent on Ack1p; ROM2 has a paralog, ROM1, that arose from the whole genome duplication. - Yeast Genome

Regulation
Protein SLG1 activates (+) RHO1 GDP-GTP exchange protein 2
Cell wall integrity and stress response component 2 activates (+) RHO1 GDP-GTP exchange protein 2
Cell wall integrity and stress response component 3 activates (+) RHO1 GDP-GTP exchange protein 2
Protein MTL1 activates (+) RHO1 GDP-GTP exchange protein 2
Cell wall integrity sensor MID2 activates (+) RHO1 GDP-GTP exchange protein 2
RHO1 GDP-GTP exchange protein 2 activates (+) GTP-binding protein RHO1